Organism: Homo sapiens

Regulation collected from pathway and interaction resources:
- ESR1 (Estrogen receptor) regulates transcription of [this gene product] [HTRIdb; PMID 18414489]
- Transcription factors without a cited paper, each regulates transcription of [this gene product]: E2F4 [PAZAR, RegNetwork, TRED, DoRothEA confidence A]
- Small molecules without a cited paper, each acts on [this gene product]: 5386 [CancerDrugsDB]
- Binding partners, no direction known: CDC42EP3 [HPRD, SPIKE; PMID 16169070]; DLST [HPRD, SPIKE; PMID 16169070]; [this gene product] [DIP, HINT, Lit-BM-17; PMID 18184586, 19260677, 19472232, 20452222, 22991951]

Intercellular roles and location: intracellular

Target: UMPS
Identifier: P11172
Protein name: Uridine 5'-monophosphate synthase